fatty acyl-CoA reductase
Rhea reaction RHEA:27270

Enzyme classification: EC 1.2.1.n2, fatty acyl-CoA reductase
Equation: hexadecanal + NADP(+) + CoA = hexadecanoyl-CoA + NADPH + H(+)
Participants:
- hexadecanal: CHEBI:17600; formula C16H32O, charge 0; SMILES CCCCCCCCCCCCCCCC=O
- NADP(+) [NADP(3−)]: CHEBI:58349; formula C21H25N7O17P3, charge -3; SMILES NC(=O)c1ccc[n+]([C@@H]2O[C@H](COP(=O)([O-])OP(=O)([O-])OC[C@H]3O[C@@H](n4cnc5c(N)ncnc54)[C@H](OP(=O)([O-])[O-])[C@@H]3O)[C@@H](O)[C@H]2O)c1
- CoA [coenzyme A(4−)]: CHEBI:57287; formula C21H32N7O16P3S, charge -4; SMILES CC(C)(COP(=O)([O-])OP(=O)([O-])OC[C@H]1O[C@@H](n2cnc3c(N)ncnc32)[C@H](O)[C@@H]1OP(=O)([O-])[O-])[C@@H](O)C(=O)NCCC(=O)NCCS
- hexadecanoyl-CoA [palmitoyl-CoA(4−)]: CHEBI:57379; formula C37H62N7O17P3S, charge -4; SMILES CCCCCCCCCCCCCCCC(=O)SCCNC(=O)CCNC(=O)[C@H](O)C(C)(C)COP(=O)([O-])OP(=O)([O-])OC[C@H]1O[C@@H](n2cnc3c(N)ncnc32)[C@H](O)[C@@H]1OP(=O)([O-])[O-]
- NADPH [NADPH(4−)]: CHEBI:57783; formula C21H26N7O17P3, charge -4; SMILES NC(=O)C1=CN([C@@H]2O[C@H](COP(=O)([O-])OP(=O)([O-])OC[C@H]3O[C@@H](n4cnc5c(N)ncnc54)[C@H](OP(=O)([O-])[O-])[C@@H]3O)[C@@H](O)[C@H]2O)C=CC1
- H(+) [hydron]: CHEBI:15378; formula H, charge 1; SMILES [H+]
Reaction SMILES (left to right): [H]C(=O)CCCCCCCCCCCCCCC.NC(=O)C1=CC=C[N+]([C@@H]2O[C@H](COP(=O)([O-])OP(=O)([O-])OC[C@H]3O[C@@H](N4C=NC5=C4N=CN=C5N)[C@H](OP(=O)([O-])[O-])[C@@H]3O)[C@@H](O)[C@H]2O)=C1.CC(C)(COP(=O)([O-])OP(=O)([O-])OC[C@H]1O[C@@H](N2C=NC3=C2N=CN=C3N)[C@H](O)[C@@H]1OP(=O)([O-])[O-])[C@@H](O)C(=O)NCCC(=O)NCCS>>CCCCCCCCCCCCCCCC(=O)SCCNC(=O)CCNC(=O)[C@H](O)C(C)(C)COP(=O)([O-])OP(=O)([O-])OC[C@H]1O[C@@H](N2C=NC3=C2N=CN=C3N)[C@H](O)[C@@H]1OP(=O)([O-])[O-].NC(=O)C1=CN([C@@H]2O[C@H](COP(=O)([O-])OP(=O)([O-])OC[C@H]3O[C@@H](N4C=NC5=C4N=CN=C5N)[C@H](OP(=O)([O-])[O-])[C@@H]3O)[C@@H](O)[C@H]2O)C=CC1.[H+]
Status: approved, chemically balanced.
Gene Ontology function: GO:0050062 long-chain-fatty-acyl-CoA reductase (NADP+) activity
Specific form of: a long-chain fatty aldehyde + NADP(+) + CoA = a long-chain fatty acyl-CoA + NADPH + H(+) (RHEA:15437)

Enzymes curated in Swiss-Prot (3 proteins, 2 organisms):
- Acinetobacter baylyi (strain ATCC 33305 / BD413 / ADP1): acr1, Fatty acyl-CoA reductase (Q6F7B8; experimental; PMID:9139916)
- Mycobacterium tuberculosis (strain ATCC 25618 / H37Rv): Rv0547c, Fatty acyl-CoA reductase Rv0547c (O06413; experimental; PMID:38986924); PE_PGRS45, PE-PGRS family protein PE_PGRS45 (Q79FC3; experimental; PMID:36448553)

Literature: PMID:15220349, PMID:15220348, PMID:16980563
